# beta-methylindole-3-pyruvate reductase
KEGG ortholog K20939
Symbol: ind2
EC: 1.1.1.397

[Functional classification]
* KEGG Orthology (KO) > Not Included in Pathway or Brite > Unclassified: metabolism > Enzymes with EC numbers
* Enzymes > 1. Oxidoreductases > 1.1  Acting on the CH-OH group of donors > 1.1.1  With NAD+ or NADP+ as acceptor > 1.1.1.397  beta-methylindole-3-pyruvate reductase

[Cross-references]
* COG: COG1748

[References]
* Du YL et al. In vitro reconstitution of indolmycin biosynthesis reveals the molecular basis of oxazolinone assembly. Proc Natl Acad Sci U S A 112:2717-22 (2015) doi:10.1073/pnas.1419964112
